MNXR112975: 2,3-epoxy-2,3-dihydrobenzoyl-CoA (3Z)-6-oxohex-3-enoyl-CoA-lyase (formate-forming)

Reaction: H(+) (MNXM1) + (3Z)-6-oxohex-3-enoyl-CoA (MNXM2507) + formate (MNXM39) = 2,3-epoxy-2,3-dihydrobenzoyl-CoA (MNXM730922) + 2 H2O (WATER)
Mass and charge balanced.
EC numbers: 4.1.2.44 (2,3-epoxybenzoyl-CoA dihydrolase)

The same reaction in each source database:
- KEGG R09556 (2,3-epoxy-2,3-dihydrobenzoyl-CoA (3Z)-6-oxohex-3-enoyl-CoA-lyase (formate-forming)): 2,3-Epoxy-2,3-dihydrobenzoyl-CoA + 2 H2O <=> 3,4-Didehydroadipyl-CoA semialdehyde + Formate
- MetaCyc RXN-11054: 2,3-epoxy-2,3-dihydrobenzoyl-CoA + 2 H2O => cis-3,4-dehydroadipyl-CoA semialdehyde + formate + H+
- Rhea 48308: 2,3-epoxy-2,3-dihydrobenzoyl-CoA + 2 H2O = (3Z)-6-oxohex-3-enoyl-CoA + formate + H(+)
- ModelSEED rxn16400 (2,3-dihydro-2,3-dihydroxybenzoyl-CoA 3,4-didehydroadipyl-CoA semialdehyde-lyase (formate-forming); R09556): 2 H2O + 2,3-Dihydro-2,3-dihydroxybenzoyl-CoA = Formate + H+ + 3,4-Didehydroadipyl-CoA semialdehyde
- ModelSEED rxn21355 (2,3-dihydro-2,3-dihydroxybenzoyl-CoA 3,4-didehydroadipyl-CoA semialdehyde-lyase (formate-forming); 2,3-dihydro-2,3-dihydroxybenzoyl-CoA lyase/hydrolase (deformylating); BoxC; RXN-11054.c; benzoyl-CoA oxidation component C; benzoyl-CoA-dihydrodiol lyase; dihydrodiol transforming enzyme): 2 H2O + 2,3-Dihydro-2,3-dihydroxybenzoyl-CoA = Formate + H+ + 3,4-dehydroadipyl-CoA semialdehyde
